4-hydroxy-2(1H)-quinolone biosynthesis (MetaCyc pathway; reactions matched in BKMS-react)

- anthranilate synthase (EC 4.1.3.27) [Saccharomyces cerevisiae S288C TRP2, TRP3; Escherichia coli K-12 trpE, trpGD; Arabidopsis thaliana ASB1, ASB2, ASA1, ASA2; Bacillus subtilis subsp. subtilis str. 168 pabA, trpE]: chorismate + L-glutamine = anthranilate + pyruvate + L-glutamate
   note: natural substrates
   ids: KEGG R00986; MetaCyc ANTHRANSYN-RXN; SABIO-RK 1280; BRENDA BR3373
- no enzyme assigned; spontaneous reaction (EC 0.0.0.0): 2-aminobenzoylacetyl-CoA = 4-hydroxy-2(1H)-quinolone + CoA
   note: natural substrates
   ids: MetaCyc RXN-17704; BRENDA BR53010
- no enzyme assigned: [PqsD protein]-S-anthraniloyl-L-cysteine + malonyl-CoA + H+ = (2-aminobenzoyl)acetyl-CoA + CO2 + [PqsD protein]-L-cysteine
   note: natural substrates, protein
   ids: MetaCyc RXN-17702
- medium-chain acyl-CoA ligase (EC 6.2.1.2) [Homo sapiens ACSM2A, ACSM2B, ACSF2, ACSL3, ACSL6, ACSM1, ACSM3, ACSM4, ACSM5, ACSM6; Mus musculus Acsf2, Acsl3, Acsl6, Acsm1, Acsm2, Acsm3, Acsm4, Acsm5; Arabidopsis thaliana AAE11, AAE7]; benzoate-CoA ligase (EC 6.2.1.25) [Homo sapiens ACSM2A, ACSM2B, ACSM1; Mus musculus Acsm1, Acsm2; Arabidopsis thaliana AAE20]; anthranilate-CoA ligase (EC 6.2.1.32): ATP + anthranilate + CoA = AMP + diphosphate + anthraniloyl-CoA
   note: natural substrates
   ids: KEGG R00982; MetaCyc AMINOBENZCOALIG-RXN; BRENDA BR48384
- no enzyme assigned: anthraniloyl-CoA + [PqsD protein]-L-cysteine = [PqsD protein]-S-anthraniloyl-L-cysteine + coenzyme A
   note: natural substrates, protein
   ids: MetaCyc RXN-17709
Gene names in square brackets are Swiss-Prot proteins with that EC number.